Regulon: CodY regulon
Species: Bacillus pumilus SAFR-032
Database: RegPrecise 3
Biological process: Amino acid metabolism
Effector: Guanosine triphosphate; Branched-chain amino acids
Regulator family: CodY
Regulator locus tag: BPUM_1515
Regulog: CodY - Bacillales
Regulator type: Transcription factor
Size: 88 genes in 47 operons
Method: comparative genomics reconstruction; positions are relative to the first gene's start codon

Regulated operons:
Operon tdh-kbl
  Site: TTTTTTTAGAAAAAT at -136 (score 4.4)
  tdh (BPUM_1603): L-threonine 3-dehydrogenase (EC 1.1.1.103)
  kbl (BPUM_1604): 2-amino-3-ketobutyrate coenzyme A ligase (EC 2.3.1.29)
Operon srfAA-srfAB-srfAC-srfAA-srfAA-srfAD
  Site: TATTTTCGGTAAATA at -366 (score 4)
  srfAA (BPUM_0319): Surfactin synthetase subunit 1
  srfAB (BPUM_0320): Surfactin synthetase subunit 2
  srfAC (BPUM_0321): Bacitracin synthetase 3 (BA3)( EC:5.1.1.11,EC:5.1.1.13 )
  srfAA (BPUM_0322): Surfactin synthetase subunit 1
  srfAA (BPUM_0323): Surfactin synthetase subunit 1
  srfAD (BPUM_0324): Surfactin synthetase thioesterase subunit (EC 3.1.2.-)
Operon gltO
  Sites: AATTTTCTAAAAATA at -252 (score 5); AATAGTATGAAAATA at -230 (score 4.4)
  gltO (BPUM_0421): Proton/sodium-glutamate symport protein
Operon acsA
  Site: AGTTTTTTAAAAATT at -77 (score 4.6)
  acsA (BPUM_2616): Acetyl-coenzyme A synthetase (EC 6.2.1.1)
Operon yoyD-yodF
  Site: AAATTACAAAAAATT at -27 (score 4.4)
  yoyD (BPUM_1877): Hypothetical protein
  yodF (BPUM_1878): SSS family solute:sodium (Na+) symporter
Operon citB
  Sites: AATTGTGAGAAAATT at -83 (score 4.7); ATTTTTCTGAGAATT at -52 (score 4.6)
  citB (BPUM_1699): Aconitate hydratase (EC 4.2.1.3) @ 2-methylisocitrate dehydratase (EC 4.2.1.99)
Operon ackA
  Site: ATTATTCAGAAAATA at -206 (score 4.7)
  ackA (BPUM_2579): Acetate kinase (EC 2.7.2.1)
Operon yocS
  Site: TTTTTTCAGAAAATT at -62 (score 4.9)
  yocS (BPUM_1860): Sodium-dependent transporter
Operon ycgA
  Site: ATTATTCTGAAAATT at -52 (score 5)
  ycgA (BPUM_0276): Putative integral inner membrane protein
Operon amhX
  Site: AATTTTCAGAATAAT at -116 (score 5)
  amhX (BPUM_0275): Amidohydrolase amhX (EC 3.5.1.-)
Operon metE2
  Site: TTTATTAAGAAAATT at -227 (score 4.4)
  metE2 (BPUM_3562): Methionine synthase II (cobalamin-independent)
Operon braB
  Site: AATTAACAGAATATT at -44 (score 4.5)
  braB (BPUM_2605): Branched-chain amino acid transport system carrier protein
Operon gltP
  Site: AAAATTCTTAAAATT at -44 (score 4.5)
  gltP (BPUM_0501): Proton/glutamate symport protein @ Proton/aspartate symport protein
Operon citZ-icd-mdh
  Site: AAATGTCTGATTATT at -210 (score 4.3)
  citZ (BPUM_2556): Citrate synthase (si) (EC 2.3.3.1)
  icd (BPUM_2555): Isocitrate dehydrogenase [NADP] (EC 1.1.1.42)
  mdh (BPUM_2554): Malate dehydrogenase (EC 1.1.1.37)
Operon yslB
  Sites: AATTTATTGACAATT at -201 (score 4.5); AATTTTCCGAAATTT at -134 (score 4.5)
  yslB (BPUM_2504): Predicted hydrocarbon binding protein (V4R domain)
Operon sdhC-sdhA-sdhB
  Sites: AAATTTCGGAAAATT at -161 (score 4.5); AATTGTCAATAAATT at -94 (score 4.5)
  sdhC (BPUM_2503): Succinate dehydrogenase, cytochrome b subunit
  sdhA (BPUM_2502): Succinate dehydrogenase flavoprotein subunit (EC 1.3.99.1)
  sdhB (BPUM_2501): Succinate dehydrogenase iron-sulfur protein (EC 1.3.99.1)
Operon ybgE
  Site: AATTGTCAGATTAAT at -226 (score 4.4)
  ybgE (BPUM_3500): Branched-chain amino acid aminotransferase (EC 2.6.1.42)
Operon nupN-nupO-nupP-nupQ
  Site: ATTTTTTTAAAAATA at -233 (score 4.5)
  nupN (BPUM_2823): Guanosine ABC transport system, substrate-binding component
  nupO (BPUM_2824): Guanosine ABC transport system, ATP-binding protein
  nupP (BPUM_2825): Guanosine ABC transport system, permease component Ia (FIG025991) / Unspecified monosaccharide ABC transport system, permease component Ib (FIG143636)
  nupQ (BPUM_2826): Guanosine ABC transport system, permease component 2
Operon yhdT
  Site: AATTTTCAGATTATT at -196 (score 5)
  yhdT (BPUM_0906): Hemolysins and related proteins containing CBS domains
Operon cueR
  Site: AATAATCTGAAAATT at -153 (score 5)
  cueR (BPUM_0905): Transcriptional regulator, MerR family
Operon yaaC
  Site: AATTTTTAGAAAATA at -36 (score 5)
  yaaC (BPUM_0503): Conserved hypothetical protein
Operon gabP
  Sites: AAATTTCAGAATAAT at -231 (score 4.5); AATATTCTAAAAACA at -33 (score 4.3)
  gabP (BPUM_0543): Gamma-aminobutyrate (GABA) permease
Operon hom-thrC-thrB
  Site: AATATTTTGAAAATA at -185 (score 4.8)
  hom (BPUM_2888): Homoserine dehydrogenase (EC 1.1.1.3)
  thrC (BPUM_2887): Threonine synthase (EC 4.2.3.1)
  thrB (BPUM_2886): Homoserine kinase (EC 2.7.1.39)
Operon opuCA-opuCB-opuCC-opuCD
  Site: AATTTTCTGAATATA at -43 (score 5)
  opuCA (BPUM_3043): Osmotically activated L-carnitine/choline ABC transporter, ATP-binding protein OpuCA
  opuCB (BPUM_3042): Osmotically activated L-carnitine/choline ABC transporter, permease protein OpuCB
  opuCC (BPUM_3041): Osmotically activated L-carnitine/choline ABC transporter, substrate-binding protein OpuCC
  opuCD (BPUM_3040): Osmotically activated L-carnitine/choline ABC transporter, permease protein OpuCD
Operon gatC-gatA-gatB
  Site: AATTTTCTGATAAAT at -182 (score 4.9)
  gatC (BPUM_0644): Aspartyl-tRNA(Asn) amidotransferase subunit C (EC 6.3.5.6) @ Glutamyl-tRNA(Gln) amidotransferase subunit C (EC 6.3.5.7)
  gatA (BPUM_0645): Aspartyl-tRNA(Asn) amidotransferase subunit A (EC 6.3.5.6) @ Glutamyl-tRNA(Gln) amidotransferase subunit A (EC 6.3.5.7)
  gatB (BPUM_0646): Aspartyl-tRNA(Asn) amidotransferase subunit B (EC 6.3.5.6) @ Glutamyl-tRNA(Gln) amidotransferase subunit B (EC 6.3.5.7)
Operon comK
  Site: AATTTTTAGACAATT at -222 (score 5)
  comK (BPUM_0978): Competence transcription factor
Operon dat
  Sites: AATTGTCTAATAATT at -166 (score 4.7); AAGTGTCTGAAAATT at -54 (score 4.6)
  dat (BPUM_2473): Branched-chain amino acid aminotransferase (EC 2.6.1.42)
Operon sspO-sspP
  Sites: AATTCTCAGAAAAAT at -183 (score 4.6); AATTTTCTCACAATT at -152 (score 4.7)
  sspO (BPUM_1698): Small, acid-soluble spore protein O
  sspP (BPUM_1697): Small, acid-soluble spore protein P
Operon murQ-murR-ybbF-amiE-nagZ-ybbC
  Site: TATTTTCTAACTATT at -131 (score 4.5)
  murQ (BPUM_0158): N-acetylmuramic acid 6-phosphate etherase (EC 4.2.-.-)
  murR (BPUM_0157): Transcriptional regulator of muropeptide rescue pathway operon, RpiR family
  ybbF (BPUM_0156): PTS system, IIB component (EC 2.7.1.69) / PTS system, IIC component (EC 2.7.1.69)
  amiE (BPUM_0155): Amidase of hydrolyzes the N-acetylmuramyl- L-Ala bond of MurNAc peptides
  nagZ (BPUM_0154): Beta--N-acetylglucosaminidase
  ybbC (BPUM_0153): Hypothetical protein
Operon spo0A
  Site: ATTATTCGGAAAATT at -111 (score 4.4)
  spo0A (BPUM_2154): Stage 0 sporulation two-component response regulator (Spo0A)
Operon dppA-dppB-dppC-dppD-dppE
  Site: ATTTTTTAGAAAATT at -55 (score 5)
  dppA (BPUM_1184): D-aminopeptidase (EC 3.4.11.-)
  dppB (BPUM_1185): Dipeptide transport system permease protein DppB (TC 3.A.1.5.2)
  dppC (BPUM_1186): Dipeptide transport system permease protein DppC (TC 3.A.1.5.2)
  dppD (BPUM_1187): Dipeptide transport ATP-binding protein DppD (TC 3.A.1.5.2)
  dppE (BPUM_1188): Dipeptide-binding ABC transporter, periplasmic substrate-binding component (TC 3.A.1.5.2)
Operon opuE
  Site: ATTTATCAGAAAATT at -231 (score 4.9)
  opuE (BPUM_0643): Sodium/proline symporter
Operon oppB-oppC-oppD-oppF
  Site: AATATACAGAAAAGT at -38 (score 4.4)
  oppB (BPUM_1071): Oligopeptide transport system permease protein OppB (TC 3.A.1.5.1)
  oppC (BPUM_1072): Oligopeptide transport system permease protein OppC (TC 3.A.1.5.1)
  oppD (BPUM_1073): Oligopeptide transport ATP-binding protein OppD (TC 3.A.1.5.1)
  oppF (BPUM_1074): Oligopeptide transport ATP-binding protein OppF (TC 3.A.1.5.1)
Operon ycjH-yjcG-yjcF
  Site: AATTTTCTGTATTTT at -140 (score 4.4)
  ycjH (BPUM_1118): Putative acetyl esterase YjcH (EC 3.1.1.-)
  yjcG (BPUM_1117): RNA ligase/cyclic nucleotide phosphodiesterase
  yjcF (BPUM_1116): GNAT family acetyltransferase YjcF
Operon ilvA
  Site: TATTTTTTGAATATT at -64 (score 4.8)
  ilvA (BPUM_1911): Threonine dehydratase biosynthetic (EC 4.3.1.19)
Operon lutA-lutB-lutC
  Site: AAATTTCAGAAATTT at -103 (score 4.6)
  lutA (BPUM_1672): Predicted L-lactate dehydrogenase, Fe-S oxidoreductase subunit
  lutB (BPUM_1673): Predicted L-lactate dehydrogenase, Iron-sulfur cluster-binding subunit
  lutC (BPUM_1674): Predicted L-lactate dehydrogenase, hypothetical protein subunit
Operon lutR
  Site: GATTTTTTGAAAATT at -109 (score 4.6)
  lutR (BPUM_3062): Transcriptional regulator of L-lactate utilization, GntR family
Operon spoIIQ
  Site: TATTTTTTGAAAAGT at -43 (score 4.6)
  spoIIQ (BPUM_3302): Stage II sporulation protein related to metaloproteases (SpoIIQ)
Operon ilvD
  Site: AATAAACAGAAAATT at -83 (score 4.5)
  ilvD (BPUM_1922): Dihydroxy-acid dehydratase (EC 4.2.1.9)
Operon serA
  Site: AATTATCAGATATTT at -45 (score 4.5)
  serA (BPUM_2039): D-3-phosphoglycerate dehydrogenase (EC 1.1.1.95)
Operon acuA-acuB-acuC
  Site: AATTTTTAAAAAACT at -93 (score 4.6)
  acuA (BPUM_2617): Acetyltransferase AcuA, acetyl-CoA synthetase inhibitor
  acuB (BPUM_2618): Component of the acetoin degradation regulation pathway
  acuC (BPUM_2619): NAD-independent protein deacetylase AcuC
Operon yfmB
  Site: AATTTTCTGAAATAT at -80 (score 4.7)
  yfmB (BPUM_0697): Hypothetical protein
Operon yclF
  Site: AATTTTAAATAAATT at -187 (score 4.5)
  yclF (BPUM_0343): POT family proton (H+)-dependent oligopeptide transporter
Operon gltT
  Sites: TTTTTTCTGAAAAAT at -273 (score 4.6); TTTTTTCAAACAATT at -140 (score 4.4)
  gltT (BPUM_0965): Proton/sodium-glutamate symport protein
Operon ytcI
  Site: AATAGTTTGAATATT at -158 (score 4.6)
  ytcI (BPUM_2600): Acyl-coenzyme A synthetases/AMP-(fatty) acid ligases
Operon metI-metC
  Sites: AAAATACAGAAAATT at -297 (score 4.4); AAATTTCAATTAATT at -287 (score 4.1)
  metI (BPUM_1119): Cystathionine gamma-synthase (EC 2.5.1.48)
  metC (BPUM_1120): Cystathionine beta-lyase (EC 4.4.1.8)
Operon yhaA
  Site: AAGATTCTAACAATT at -58 (score 4.2)
  yhaA (BPUM_0954): N-acyl-L-amino acid amidohydrolase (EC 3.5.1.14)
